Reaction: D-glyceraldehyde 3-phosphate(2-) (CHEBI:59776) + glycerone phosphate(2-) (CHEBI:57642) => D-fructofuranose 1,6-bisphosphate(4-) (CHEBI:49299)

Catalytic residues:
- Glu183 (Glu182 in PDB 1b57 chain A, CATH 3.20.20.70): hydrogen bond acceptor, hydrogen bond donor, proton acceptor, proton donor
- Asn287 (Asn286 in PDB 1b57 chain A, CATH 3.20.20.70): electrostatic stabiliser, hydrogen bond donor, steric role
- Asp110 (Asp109 in PDB 1b57 chain A, CATH 3.20.20.70): hydrogen bond acceptor, hydrogen bond donor, proton acceptor, proton donor
- His227 (His226 in PDB 1b57 chain A, CATH 3.20.20.70): metal ligand
- His111 (His110 in PDB 1b57 chain A, CATH 3.20.20.70): metal ligand
- His265 (His264 in PDB 1b57 chain A, CATH 3.20.20.70): metal ligand

Mechanism proposal 1 (rating 3 of 3): The aldol condensation carried out by FBP aldolases involves three major covalency changes. (1) Abstraction of the 1-proS proton, DHAP C1-H to produce the ene-diolate. (2) Carbon-carbon bond formation to covalently link DHAP C1 with G3P C1 and so form the FBP C3-C4 bond. (3) A second proton transfer converts C4=O to C4-O-H to complete the synthesis of FBP. A mechanism could be proposed for the class II FBP-aldolase in the condensation direction as follows [PMID:9878448]: DHAP binds either with or following monovalent cation binding and chelates to Zn(II) replacing the two water molecule ligands. Asp-109 is protonated by one of these solvents following zinc stimulated activation of water. Direct coordination of DHAP to the metal assists the precise alignment of catalysis allowing zinc to function as a Lewis acid and to polarise the carbonyl bond of the ketose substrate ready for the condensation. The carbonyl group is polarised, increasing the acidity of the hydroxymethylene hydrogen atoms and promoting abstraction of the proton. The deprotonation of DHAP leads to carbanion formation and provides the unsaturated linkage where addition occurs. A base is required to abstract the acidic 1-proS alpha-H. The loop carrying Glu-182 undergoes a conformational change to position the residue closer to the catalytic metal, and carries out the proton abstraction. The aldehyde (G3P) binds to Arg-331 and is brought into position to interact with the nucleophilic ene-diolate. The two planes of the ene-diolate nucleophile and the carbonyl acceptor must be near parallel in the initial alignment that precedes C-C bond formation. Asp-109 polarises the carbonyl group of G3P C1. The C-C bond is formed and proton transfer occurs. Asp-109 transfers a proton to convert C4=O to a hydroxyl group either in concert with or very quickly after C-C bond formation. Product release is regulated by the relative concentrations of DHAP, G3P and FBP.
Step 1. Glu182 deprotonates the C1 carbon of the substrate, which initiates double bond rearrangement to form the enol-intermediate.
Step 2. The oxyanion collapses, initiating nucleophilic addition of the intermediate to the glyceraldehyde-3-phosphate at the carbonyl carbon. The oxyanion formed deprotonates Asp109.
Step 3. Asp109 deprotonates water which deprotonates Glu182 in an inferred step.
Step 4. The sugar cyclises outside the enzyme active site.
Chemical components: bimolecular nucleophilic addition, cyclisation, intramolecular nucleophilic addition, intermediate terminated, inferred reaction step, overall product formed, native state of enzyme regenerated, proton relay, rate-determining step, aldol addition, assisted keto-enol tautomerisation, overall reactant used, intermediate formation, reaction occurs outside the enzyme, proton transfer
References: (PMID:9878448); (PMID:10080900); (PMID:25399608); doi:10.1107/s0907444902023661; (PMID:10712619); (PMID:22014167); (PMID:20929256); doi:10.1016/0014-5793(93)81317-s; (PMID:8836102); (PMID:8939754)

The enzyme is fructose-bisphosphate aldolase (Class II) (EC 4.1.2.13), M-CSA entry 52. Reference protein: fbaA (P0AB71) of Escherichia coli (strain K12).
Fructose-1,6-bisphosphate aldolase (FBP-aldolase, EC 4.1.2.13) participates in two major metabolic pathways. In gluconeogenesis, they catalyse the aldol condensation of a ketose, dihydroxyacetone phosphate (DHAP) and an aldose, glyceraldehyde 3-phosphate (G3P) to form the acylic form of fructose 1,6-bisphosphate (FBP). In glycolysis, they catalyse the reverse cleavage reaction. In each pathway, the enzyme-catalysed reaction represents a distinctive stage, a switch between six and three carbon units. The aldol condensation is a key reaction in synthetic chemistry that aldolases catalyse with exquisite control of the stereochemistry. Aldolases have been divided into two groups, class I and class II, depending primarily on the reaction mechanism. This annotation refers to class II aldolases, which are alpha/beta(8) barrel structures. The class II enzymes are not found in mammals, and have an absolute requirement for a divalent cation, usually Zn(II), and are activated by monovalent cations.
